# LLG1, LORELEI-LIKE-GPI-ANCHORED PROTEIN 1 (Arabidopsis thaliana)

Lipid-related gene in the LIPID MAPS Proteome Database (LMP010579). Gene ID 835716. UniProt Q9FKT1.

Synonyms: LORELEI-LIKE-GPI-ANCHORED PROTEIN 1; MDA7.23; MDA7_23
GO component: anchored component of membrane (TAS); pollen tube (IDA)